Curated chemical-gene interactions, Comparative Toxicogenomics Database (part 6 of 16)
Organism: Mus musculus

- [2,4,4'-trichlorobiphenyl co-treated with the compound co-treated with 2,4,5,2',5'-pentachlorobiphenyl co-treated with 2,2',3',4,4',5-hexachlorobiphenyl co-treated with 2,4,5,2',4',5'-hexachlorobiphenyl co-treated with PCB 180] results in decreased expression of FRY mRNA (PMID 25510870)
- [2,4,4'-trichlorobiphenyl co-treated with the compound co-treated with 2,4,5,2',5'-pentachlorobiphenyl co-treated with 2,2',3',4,4',5-hexachlorobiphenyl co-treated with 2,4,5,2',4',5'-hexachlorobiphenyl co-treated with PCB 180] results in increased expression of FRYL mRNA (PMID 25510870)
- [2,4,4'-trichlorobiphenyl co-treated with the compound co-treated with 2,4,5,2',5'-pentachlorobiphenyl co-treated with 2,2',3',4,4',5-hexachlorobiphenyl co-treated with 2,4,5,2',4',5'-hexachlorobiphenyl co-treated with PCB 180] results in increased expression of FTSJ1 mRNA (PMID 25510870)
- [2,4,4'-trichlorobiphenyl co-treated with the compound co-treated with 2,4,5,2',5'-pentachlorobiphenyl co-treated with 2,2',3',4,4',5-hexachlorobiphenyl co-treated with 2,4,5,2',4',5'-hexachlorobiphenyl co-treated with PCB 180] results in decreased expression of FUOM mRNA (PMID 25510870)
- [2,4,4'-trichlorobiphenyl co-treated with the compound co-treated with 2,4,5,2',5'-pentachlorobiphenyl co-treated with 2,2',3',4,4',5-hexachlorobiphenyl co-treated with 2,4,5,2',4',5'-hexachlorobiphenyl co-treated with PCB 180] results in decreased expression of FUT7 mRNA (PMID 25510870)
- [2,4,4'-trichlorobiphenyl co-treated with the compound co-treated with 2,4,5,2',5'-pentachlorobiphenyl co-treated with 2,2',3',4,4',5-hexachlorobiphenyl co-treated with 2,4,5,2',4',5'-hexachlorobiphenyl co-treated with PCB 180] results in decreased expression of FXYD1 mRNA (PMID 25510870)
- [2,4,4'-trichlorobiphenyl co-treated with the compound co-treated with 2,4,5,2',5'-pentachlorobiphenyl co-treated with 2,2',3',4,4',5-hexachlorobiphenyl co-treated with 2,4,5,2',4',5'-hexachlorobiphenyl co-treated with PCB 180] results in increased expression of G2E3 mRNA (PMID 25510870)
- [2,4,4'-trichlorobiphenyl co-treated with the compound co-treated with 2,4,5,2',5'-pentachlorobiphenyl co-treated with 2,2',3',4,4',5-hexachlorobiphenyl co-treated with 2,4,5,2',4',5'-hexachlorobiphenyl co-treated with PCB 180] results in decreased expression of GAA mRNA (PMID 25510870)
- [2,4,4'-trichlorobiphenyl co-treated with the compound co-treated with 2,4,5,2',5'-pentachlorobiphenyl co-treated with 2,2',3',4,4',5-hexachlorobiphenyl co-treated with 2,4,5,2',4',5'-hexachlorobiphenyl co-treated with PCB 180] results in increased expression of GABPB1 mRNA (PMID 25510870)
- [2,4,4'-trichlorobiphenyl co-treated with the compound co-treated with 2,4,5,2',5'-pentachlorobiphenyl co-treated with 2,2',3',4,4',5-hexachlorobiphenyl co-treated with 2,4,5,2',4',5'-hexachlorobiphenyl co-treated with PCB 180] results in decreased expression of GABRP mRNA (PMID 25510870)
- [2,4,4'-trichlorobiphenyl co-treated with the compound co-treated with 2,4,5,2',5'-pentachlorobiphenyl co-treated with 2,2',3',4,4',5-hexachlorobiphenyl co-treated with 2,4,5,2',4',5'-hexachlorobiphenyl co-treated with PCB 180] results in decreased expression of GADL1 mRNA (PMID 25510870)
- [2,4,4'-trichlorobiphenyl co-treated with the compound co-treated with 2,4,5,2',5'-pentachlorobiphenyl co-treated with 2,2',3',4,4',5-hexachlorobiphenyl co-treated with 2,4,5,2',4',5'-hexachlorobiphenyl co-treated with PCB 180] results in decreased expression of GALNS mRNA (PMID 25510870)
- [2,4,4'-trichlorobiphenyl co-treated with the compound co-treated with 2,4,5,2',5'-pentachlorobiphenyl co-treated with 2,2',3',4,4',5-hexachlorobiphenyl co-treated with 2,4,5,2',4',5'-hexachlorobiphenyl co-treated with PCB 180] results in decreased expression of GALNT15 mRNA (PMID 25510870)
- [2,4,4'-trichlorobiphenyl co-treated with the compound co-treated with 2,4,5,2',5'-pentachlorobiphenyl co-treated with 2,2',3',4,4',5-hexachlorobiphenyl co-treated with 2,4,5,2',4',5'-hexachlorobiphenyl co-treated with PCB 180] results in decreased expression of GALNT17 mRNA (PMID 25510870)
- [2,4,4'-trichlorobiphenyl co-treated with the compound co-treated with 2,4,5,2',5'-pentachlorobiphenyl co-treated with 2,2',3',4,4',5-hexachlorobiphenyl co-treated with 2,4,5,2',4',5'-hexachlorobiphenyl co-treated with PCB 180] results in decreased expression of GALNTL6 mRNA (PMID 25510870)
- [2,4,4'-trichlorobiphenyl co-treated with the compound co-treated with 2,4,5,2',5'-pentachlorobiphenyl co-treated with 2,2',3',4,4',5-hexachlorobiphenyl co-treated with 2,4,5,2',4',5'-hexachlorobiphenyl co-treated with PCB 180] results in increased expression of GALR1 mRNA (PMID 25510870)
- [2,4,4'-trichlorobiphenyl co-treated with the compound co-treated with 2,4,5,2',5'-pentachlorobiphenyl co-treated with 2,2',3',4,4',5-hexachlorobiphenyl co-treated with 2,4,5,2',4',5'-hexachlorobiphenyl co-treated with PCB 180] results in decreased expression of GAPDHS mRNA (PMID 25510870)
- [2,4,4'-trichlorobiphenyl co-treated with the compound co-treated with 2,4,5,2',5'-pentachlorobiphenyl co-treated with 2,2',3',4,4',5-hexachlorobiphenyl co-treated with 2,4,5,2',4',5'-hexachlorobiphenyl co-treated with PCB 180] results in increased expression of GAR1 mRNA (PMID 25510870)
- [2,4,4'-trichlorobiphenyl co-treated with the compound co-treated with 2,4,5,2',5'-pentachlorobiphenyl co-treated with 2,2',3',4,4',5-hexachlorobiphenyl co-treated with 2,4,5,2',4',5'-hexachlorobiphenyl co-treated with PCB 180] results in decreased expression of GARNL3 mRNA (PMID 25510870)
- [2,4,4'-trichlorobiphenyl co-treated with the compound co-treated with 2,4,5,2',5'-pentachlorobiphenyl co-treated with 2,2',3',4,4',5-hexachlorobiphenyl co-treated with 2,4,5,2',4',5'-hexachlorobiphenyl co-treated with PCB 180] results in decreased expression of GAS7 mRNA (PMID 25510870)
- [2,4,4'-trichlorobiphenyl co-treated with the compound co-treated with 2,4,5,2',5'-pentachlorobiphenyl co-treated with 2,2',3',4,4',5-hexachlorobiphenyl co-treated with 2,4,5,2',4',5'-hexachlorobiphenyl co-treated with PCB 180] results in increased expression of GATA1 mRNA (PMID 25510870)
- [2,4,4'-trichlorobiphenyl co-treated with the compound co-treated with 2,4,5,2',5'-pentachlorobiphenyl co-treated with 2,2',3',4,4',5-hexachlorobiphenyl co-treated with 2,4,5,2',4',5'-hexachlorobiphenyl co-treated with PCB 180] results in increased expression of GATA3 mRNA (PMID 25510870)
- [2,4,4'-trichlorobiphenyl co-treated with the compound co-treated with 2,4,5,2',5'-pentachlorobiphenyl co-treated with 2,2',3',4,4',5-hexachlorobiphenyl co-treated with 2,4,5,2',4',5'-hexachlorobiphenyl co-treated with PCB 180] results in decreased expression of GATAD1 mRNA (PMID 25510870)
- [2,4,4'-trichlorobiphenyl co-treated with the compound co-treated with 2,4,5,2',5'-pentachlorobiphenyl co-treated with 2,2',3',4,4',5-hexachlorobiphenyl co-treated with 2,4,5,2',4',5'-hexachlorobiphenyl co-treated with PCB 180] results in increased expression of GBP4 mRNA (PMID 25510870)
- [2,4,4'-trichlorobiphenyl co-treated with the compound co-treated with 2,4,5,2',5'-pentachlorobiphenyl co-treated with 2,2',3',4,4',5-hexachlorobiphenyl co-treated with 2,4,5,2',4',5'-hexachlorobiphenyl co-treated with PCB 180] results in decreased expression of GBX1 mRNA (PMID 25510870)
- [2,4,4'-trichlorobiphenyl co-treated with the compound co-treated with 2,4,5,2',5'-pentachlorobiphenyl co-treated with 2,2',3',4,4',5-hexachlorobiphenyl co-treated with 2,4,5,2',4',5'-hexachlorobiphenyl co-treated with PCB 180] results in increased expression of GDAP10 mRNA (PMID 25510870)
- [2,4,4'-trichlorobiphenyl co-treated with the compound co-treated with 2,4,5,2',5'-pentachlorobiphenyl co-treated with 2,2',3',4,4',5-hexachlorobiphenyl co-treated with 2,4,5,2',4',5'-hexachlorobiphenyl co-treated with PCB 180] results in decreased expression of GDF6 mRNA (PMID 25510870)
- [2,4,4'-trichlorobiphenyl co-treated with the compound co-treated with 2,4,5,2',5'-pentachlorobiphenyl co-treated with 2,2',3',4,4',5-hexachlorobiphenyl co-treated with 2,4,5,2',4',5'-hexachlorobiphenyl co-treated with PCB 180] results in increased expression of GDPD5 mRNA (PMID 25510870)
- [2,4,4'-trichlorobiphenyl co-treated with the compound co-treated with 2,4,5,2',5'-pentachlorobiphenyl co-treated with 2,2',3',4,4',5-hexachlorobiphenyl co-treated with 2,4,5,2',4',5'-hexachlorobiphenyl co-treated with PCB 180] results in increased expression of GDPGP1 mRNA (PMID 25510870)
- [2,4,4'-trichlorobiphenyl co-treated with the compound co-treated with 2,4,5,2',5'-pentachlorobiphenyl co-treated with 2,2',3',4,4',5-hexachlorobiphenyl co-treated with 2,4,5,2',4',5'-hexachlorobiphenyl co-treated with PCB 180] results in increased expression of GEMIN6 mRNA (PMID 25510870)
- [2,4,4'-trichlorobiphenyl co-treated with the compound co-treated with 2,4,5,2',5'-pentachlorobiphenyl co-treated with 2,2',3',4,4',5-hexachlorobiphenyl co-treated with 2,4,5,2',4',5'-hexachlorobiphenyl co-treated with PCB 180] results in decreased expression of GFOD1 mRNA (PMID 25510870)
- [2,4,4'-trichlorobiphenyl co-treated with the compound co-treated with 2,4,5,2',5'-pentachlorobiphenyl co-treated with 2,2',3',4,4',5-hexachlorobiphenyl co-treated with 2,4,5,2',4',5'-hexachlorobiphenyl co-treated with PCB 180] results in increased expression of GFRA2 mRNA (PMID 25510870)
- [2,4,4'-trichlorobiphenyl co-treated with the compound co-treated with 2,4,5,2',5'-pentachlorobiphenyl co-treated with 2,2',3',4,4',5-hexachlorobiphenyl co-treated with 2,4,5,2',4',5'-hexachlorobiphenyl co-treated with PCB 180] results in decreased expression of GGACT mRNA (PMID 25510870)
- [2,4,4'-trichlorobiphenyl co-treated with the compound co-treated with 2,4,5,2',5'-pentachlorobiphenyl co-treated with 2,2',3',4,4',5-hexachlorobiphenyl co-treated with 2,4,5,2',4',5'-hexachlorobiphenyl co-treated with PCB 180] results in decreased expression of GGNBP1 mRNA (PMID 25510870)
- [2,4,4'-trichlorobiphenyl co-treated with the compound co-treated with 2,4,5,2',5'-pentachlorobiphenyl co-treated with 2,2',3',4,4',5-hexachlorobiphenyl co-treated with 2,4,5,2',4',5'-hexachlorobiphenyl co-treated with PCB 180] results in decreased expression of GGT6 mRNA (PMID 25510870)
- [2,4,4'-trichlorobiphenyl co-treated with the compound co-treated with 2,4,5,2',5'-pentachlorobiphenyl co-treated with 2,2',3',4,4',5-hexachlorobiphenyl co-treated with 2,4,5,2',4',5'-hexachlorobiphenyl co-treated with PCB 180] results in increased expression of GIMAP8 mRNA (PMID 25510870)
- [2,4,4'-trichlorobiphenyl co-treated with the compound co-treated with 2,4,5,2',5'-pentachlorobiphenyl co-treated with 2,2',3',4,4',5-hexachlorobiphenyl co-treated with 2,4,5,2',4',5'-hexachlorobiphenyl co-treated with PCB 180] results in increased expression of GINS1 mRNA (PMID 25510870)
- [2,4,4'-trichlorobiphenyl co-treated with the compound co-treated with 2,4,5,2',5'-pentachlorobiphenyl co-treated with 2,2',3',4,4',5-hexachlorobiphenyl co-treated with 2,4,5,2',4',5'-hexachlorobiphenyl co-treated with PCB 180] results in decreased expression of GIPC2 mRNA (PMID 25510870)
- [2,4,4'-trichlorobiphenyl co-treated with the compound co-treated with 2,4,5,2',5'-pentachlorobiphenyl co-treated with 2,2',3',4,4',5-hexachlorobiphenyl co-treated with 2,4,5,2',4',5'-hexachlorobiphenyl co-treated with PCB 180] results in increased expression of GLCE mRNA (PMID 25510870)
- [2,4,4'-trichlorobiphenyl co-treated with the compound co-treated with 2,4,5,2',5'-pentachlorobiphenyl co-treated with 2,2',3',4,4',5-hexachlorobiphenyl co-treated with 2,4,5,2',4',5'-hexachlorobiphenyl co-treated with PCB 180] results in increased expression of GLI2 mRNA (PMID 25510870)
- [2,4,4'-trichlorobiphenyl co-treated with the compound co-treated with 2,4,5,2',5'-pentachlorobiphenyl co-treated with 2,2',3',4,4',5-hexachlorobiphenyl co-treated with 2,4,5,2',4',5'-hexachlorobiphenyl co-treated with PCB 180] results in decreased expression of GLS mRNA (PMID 25510870)
- [2,4,4'-trichlorobiphenyl co-treated with the compound co-treated with 2,4,5,2',5'-pentachlorobiphenyl co-treated with 2,2',3',4,4',5-hexachlorobiphenyl co-treated with 2,4,5,2',4',5'-hexachlorobiphenyl co-treated with PCB 180] results in decreased expression of GLT1D1 mRNA (PMID 25510870)
- [2,4,4'-trichlorobiphenyl co-treated with the compound co-treated with 2,4,5,2',5'-pentachlorobiphenyl co-treated with 2,2',3',4,4',5-hexachlorobiphenyl co-treated with 2,4,5,2',4',5'-hexachlorobiphenyl co-treated with PCB 180] results in decreased expression of GLTP mRNA (PMID 25510870)
- [2,4,4'-trichlorobiphenyl co-treated with the compound co-treated with 2,4,5,2',5'-pentachlorobiphenyl co-treated with 2,2',3',4,4',5-hexachlorobiphenyl co-treated with 2,4,5,2',4',5'-hexachlorobiphenyl co-treated with PCB 180] results in increased expression of GMEB1 mRNA (PMID 25510870)
- [2,4,4'-trichlorobiphenyl co-treated with the compound co-treated with 2,4,5,2',5'-pentachlorobiphenyl co-treated with 2,2',3',4,4',5-hexachlorobiphenyl co-treated with 2,4,5,2',4',5'-hexachlorobiphenyl co-treated with PCB 180] results in decreased expression of GMPPA mRNA (PMID 25510870)
- [2,4,4'-trichlorobiphenyl co-treated with the compound co-treated with 2,4,5,2',5'-pentachlorobiphenyl co-treated with 2,2',3',4,4',5-hexachlorobiphenyl co-treated with 2,4,5,2',4',5'-hexachlorobiphenyl co-treated with PCB 180] results in increased expression of GMPS mRNA (PMID 25510870)
- [2,4,4'-trichlorobiphenyl co-treated with the compound co-treated with 2,4,5,2',5'-pentachlorobiphenyl co-treated with 2,2',3',4,4',5-hexachlorobiphenyl co-treated with 2,4,5,2',4',5'-hexachlorobiphenyl co-treated with PCB 180] results in decreased expression of GNAL mRNA (PMID 25510870)
- [2,4,4'-trichlorobiphenyl co-treated with the compound co-treated with 2,4,5,2',5'-pentachlorobiphenyl co-treated with 2,2',3',4,4',5-hexachlorobiphenyl co-treated with 2,4,5,2',4',5'-hexachlorobiphenyl co-treated with PCB 180] results in increased expression of GNB3 mRNA (PMID 25510870)
- [2,4,4'-trichlorobiphenyl co-treated with the compound co-treated with 2,4,5,2',5'-pentachlorobiphenyl co-treated with 2,2',3',4,4',5-hexachlorobiphenyl co-treated with 2,4,5,2',4',5'-hexachlorobiphenyl co-treated with PCB 180] results in decreased expression of GNG13 mRNA (PMID 25510870)
- [2,4,4'-trichlorobiphenyl co-treated with the compound co-treated with 2,4,5,2',5'-pentachlorobiphenyl co-treated with 2,2',3',4,4',5-hexachlorobiphenyl co-treated with 2,4,5,2',4',5'-hexachlorobiphenyl co-treated with PCB 180] results in decreased expression of GNG7 mRNA (PMID 25510870)
- [2,4,4'-trichlorobiphenyl co-treated with the compound co-treated with 2,4,5,2',5'-pentachlorobiphenyl co-treated with 2,2',3',4,4',5-hexachlorobiphenyl co-treated with 2,4,5,2',4',5'-hexachlorobiphenyl co-treated with PCB 180] results in decreased expression of GNG8 mRNA (PMID 25510870)
- [2,4,4'-trichlorobiphenyl co-treated with the compound co-treated with 2,4,5,2',5'-pentachlorobiphenyl co-treated with 2,2',3',4,4',5-hexachlorobiphenyl co-treated with 2,4,5,2',4',5'-hexachlorobiphenyl co-treated with PCB 180] results in increased expression of GPC2 mRNA (PMID 25510870)
- [2,4,4'-trichlorobiphenyl co-treated with the compound co-treated with 2,4,5,2',5'-pentachlorobiphenyl co-treated with 2,2',3',4,4',5-hexachlorobiphenyl co-treated with 2,4,5,2',4',5'-hexachlorobiphenyl co-treated with PCB 180] results in decreased expression of GPC5 mRNA (PMID 25510870)
- [2,4,4'-trichlorobiphenyl co-treated with the compound co-treated with 2,4,5,2',5'-pentachlorobiphenyl co-treated with 2,2',3',4,4',5-hexachlorobiphenyl co-treated with 2,4,5,2',4',5'-hexachlorobiphenyl co-treated with PCB 180] results in decreased expression of GPR137C mRNA (PMID 25510870)
- [2,4,4'-trichlorobiphenyl co-treated with the compound co-treated with 2,4,5,2',5'-pentachlorobiphenyl co-treated with 2,2',3',4,4',5-hexachlorobiphenyl co-treated with 2,4,5,2',4',5'-hexachlorobiphenyl co-treated with PCB 180] results in decreased expression of GPR165 mRNA (PMID 25510870)
- [2,4,4'-trichlorobiphenyl co-treated with the compound co-treated with 2,4,5,2',5'-pentachlorobiphenyl co-treated with 2,2',3',4,4',5-hexachlorobiphenyl co-treated with 2,4,5,2',4',5'-hexachlorobiphenyl co-treated with PCB 180] results in decreased expression of GPR37 mRNA (PMID 25510870)
- [2,4,4'-trichlorobiphenyl co-treated with the compound co-treated with 2,4,5,2',5'-pentachlorobiphenyl co-treated with 2,2',3',4,4',5-hexachlorobiphenyl co-treated with 2,4,5,2',4',5'-hexachlorobiphenyl co-treated with PCB 180] results in decreased expression of GPR75 mRNA (PMID 25510870)
- [2,4,4'-trichlorobiphenyl co-treated with the compound co-treated with 2,4,5,2',5'-pentachlorobiphenyl co-treated with 2,2',3',4,4',5-hexachlorobiphenyl co-treated with 2,4,5,2',4',5'-hexachlorobiphenyl co-treated with PCB 180] results in increased expression of GPR82 mRNA (PMID 25510870)
- [2,4,4'-trichlorobiphenyl co-treated with the compound co-treated with 2,4,5,2',5'-pentachlorobiphenyl co-treated with 2,2',3',4,4',5-hexachlorobiphenyl co-treated with 2,4,5,2',4',5'-hexachlorobiphenyl co-treated with PCB 180] results in increased expression of GPR88 mRNA (PMID 25510870)
- [2,4,4'-trichlorobiphenyl co-treated with the compound co-treated with 2,4,5,2',5'-pentachlorobiphenyl co-treated with 2,2',3',4,4',5-hexachlorobiphenyl co-treated with 2,4,5,2',4',5'-hexachlorobiphenyl co-treated with PCB 180] results in decreased expression of GPRC5B mRNA (PMID 25510870)
- [2,4,4'-trichlorobiphenyl co-treated with the compound co-treated with 2,4,5,2',5'-pentachlorobiphenyl co-treated with 2,2',3',4,4',5-hexachlorobiphenyl co-treated with 2,4,5,2',4',5'-hexachlorobiphenyl co-treated with PCB 180] results in decreased expression of GPRC5C mRNA (PMID 25510870)
- [2,4,4'-trichlorobiphenyl co-treated with the compound co-treated with 2,4,5,2',5'-pentachlorobiphenyl co-treated with 2,2',3',4,4',5-hexachlorobiphenyl co-treated with 2,4,5,2',4',5'-hexachlorobiphenyl co-treated with PCB 180] results in increased expression of GPRIN3 mRNA (PMID 25510870)
- [2,4,4'-trichlorobiphenyl co-treated with the compound co-treated with 2,4,5,2',5'-pentachlorobiphenyl co-treated with 2,2',3',4,4',5-hexachlorobiphenyl co-treated with 2,4,5,2',4',5'-hexachlorobiphenyl co-treated with PCB 180] results in decreased expression of GPX4 mRNA (PMID 25510870)
- [2,4,4'-trichlorobiphenyl co-treated with the compound co-treated with 2,4,5,2',5'-pentachlorobiphenyl co-treated with 2,2',3',4,4',5-hexachlorobiphenyl co-treated with 2,4,5,2',4',5'-hexachlorobiphenyl co-treated with PCB 180] results in decreased expression of GPX6 mRNA (PMID 25510870)
- [2,4,4'-trichlorobiphenyl co-treated with the compound co-treated with 2,4,5,2',5'-pentachlorobiphenyl co-treated with 2,2',3',4,4',5-hexachlorobiphenyl co-treated with 2,4,5,2',4',5'-hexachlorobiphenyl co-treated with PCB 180] results in decreased expression of GRAMD2A mRNA (PMID 25510870)
- [2,4,4'-trichlorobiphenyl co-treated with the compound co-treated with 2,4,5,2',5'-pentachlorobiphenyl co-treated with 2,2',3',4,4',5-hexachlorobiphenyl co-treated with 2,4,5,2',4',5'-hexachlorobiphenyl co-treated with PCB 180] results in increased expression of GRAP2 mRNA (PMID 25510870)
- [2,4,4'-trichlorobiphenyl co-treated with the compound co-treated with 2,4,5,2',5'-pentachlorobiphenyl co-treated with 2,2',3',4,4',5-hexachlorobiphenyl co-treated with 2,4,5,2',4',5'-hexachlorobiphenyl co-treated with PCB 180] results in increased expression of GREB1 mRNA (PMID 25510870)
- [2,4,4'-trichlorobiphenyl co-treated with the compound co-treated with 2,4,5,2',5'-pentachlorobiphenyl co-treated with 2,2',3',4,4',5-hexachlorobiphenyl co-treated with 2,4,5,2',4',5'-hexachlorobiphenyl co-treated with PCB 180] results in decreased expression of GRIN2A mRNA (PMID 25510870)
- [2,4,4'-trichlorobiphenyl co-treated with the compound co-treated with 2,4,5,2',5'-pentachlorobiphenyl co-treated with 2,2',3',4,4',5-hexachlorobiphenyl co-treated with 2,4,5,2',4',5'-hexachlorobiphenyl co-treated with PCB 180] results in increased expression of GRIN2B mRNA (PMID 25510870)
- [2,4,4'-trichlorobiphenyl co-treated with the compound co-treated with 2,4,5,2',5'-pentachlorobiphenyl co-treated with 2,2',3',4,4',5-hexachlorobiphenyl co-treated with 2,4,5,2',4',5'-hexachlorobiphenyl co-treated with PCB 180] results in decreased expression of GRIN2C mRNA (PMID 25510870)
- [2,4,4'-trichlorobiphenyl co-treated with the compound co-treated with 2,4,5,2',5'-pentachlorobiphenyl co-treated with 2,2',3',4,4',5-hexachlorobiphenyl co-treated with 2,4,5,2',4',5'-hexachlorobiphenyl co-treated with PCB 180] results in increased expression of GRK3 mRNA (PMID 25510870)
- [2,4,4'-trichlorobiphenyl co-treated with the compound co-treated with 2,4,5,2',5'-pentachlorobiphenyl co-treated with 2,2',3',4,4',5-hexachlorobiphenyl co-treated with 2,4,5,2',4',5'-hexachlorobiphenyl co-treated with PCB 180] results in decreased expression of GRM5 mRNA (PMID 25510870)
- [2,4,4'-trichlorobiphenyl co-treated with the compound co-treated with 2,4,5,2',5'-pentachlorobiphenyl co-treated with 2,2',3',4,4',5-hexachlorobiphenyl co-treated with 2,4,5,2',4',5'-hexachlorobiphenyl co-treated with PCB 180] results in increased expression of GSDMA2 mRNA (PMID 25510870)
- [2,4,4'-trichlorobiphenyl co-treated with the compound co-treated with 2,4,5,2',5'-pentachlorobiphenyl co-treated with 2,2',3',4,4',5-hexachlorobiphenyl co-treated with 2,4,5,2',4',5'-hexachlorobiphenyl co-treated with PCB 180] results in decreased expression of GSTA4 mRNA (PMID 25510870)
- [2,4,4'-trichlorobiphenyl co-treated with the compound co-treated with 2,4,5,2',5'-pentachlorobiphenyl co-treated with 2,2',3',4,4',5-hexachlorobiphenyl co-treated with 2,4,5,2',4',5'-hexachlorobiphenyl co-treated with PCB 180] results in decreased expression of GSTT2 mRNA (PMID 25510870)
- [2,4,4'-trichlorobiphenyl co-treated with the compound co-treated with 2,4,5,2',5'-pentachlorobiphenyl co-treated with 2,2',3',4,4',5-hexachlorobiphenyl co-treated with 2,4,5,2',4',5'-hexachlorobiphenyl co-treated with PCB 180] results in decreased expression of GTF2A1 mRNA (PMID 25510870)
- [2,4,4'-trichlorobiphenyl co-treated with the compound co-treated with 2,4,5,2',5'-pentachlorobiphenyl co-treated with 2,2',3',4,4',5-hexachlorobiphenyl co-treated with 2,4,5,2',4',5'-hexachlorobiphenyl co-treated with PCB 180] results in increased expression of GTSE1 mRNA (PMID 25510870)
- [2,4,4'-trichlorobiphenyl co-treated with the compound co-treated with 2,4,5,2',5'-pentachlorobiphenyl co-treated with 2,2',3',4,4',5-hexachlorobiphenyl co-treated with 2,4,5,2',4',5'-hexachlorobiphenyl co-treated with PCB 180] results in decreased expression of GUCA1A mRNA (PMID 25510870)
- [2,4,4'-trichlorobiphenyl co-treated with the compound co-treated with 2,4,5,2',5'-pentachlorobiphenyl co-treated with 2,2',3',4,4',5-hexachlorobiphenyl co-treated with 2,4,5,2',4',5'-hexachlorobiphenyl co-treated with PCB 180] results in increased expression of GVIN1 mRNA (PMID 25510870)
- [2,4,4'-trichlorobiphenyl co-treated with the compound co-treated with 2,4,5,2',5'-pentachlorobiphenyl co-treated with 2,2',3',4,4',5-hexachlorobiphenyl co-treated with 2,4,5,2',4',5'-hexachlorobiphenyl co-treated with PCB 180] results in decreased expression of H2-AA mRNA (PMID 25510870)
- [2,4,4'-trichlorobiphenyl co-treated with the compound co-treated with 2,4,5,2',5'-pentachlorobiphenyl co-treated with 2,2',3',4,4',5-hexachlorobiphenyl co-treated with 2,4,5,2',4',5'-hexachlorobiphenyl co-treated with PCB 180] results in decreased expression of H2AC19 mRNA (PMID 25510870)
- [2,4,4'-trichlorobiphenyl co-treated with the compound co-treated with 2,4,5,2',5'-pentachlorobiphenyl co-treated with 2,2',3',4,4',5-hexachlorobiphenyl co-treated with 2,4,5,2',4',5'-hexachlorobiphenyl co-treated with PCB 180] results in decreased expression of H2AC21 mRNA (PMID 25510870)
- [2,4,4'-trichlorobiphenyl co-treated with the compound co-treated with 2,4,5,2',5'-pentachlorobiphenyl co-treated with 2,2',3',4,4',5-hexachlorobiphenyl co-treated with 2,4,5,2',4',5'-hexachlorobiphenyl co-treated with PCB 180] results in decreased expression of H2-DMB1 mRNA (PMID 25510870)
- [2,4,4'-trichlorobiphenyl co-treated with the compound co-treated with 2,4,5,2',5'-pentachlorobiphenyl co-treated with 2,2',3',4,4',5-hexachlorobiphenyl co-treated with 2,4,5,2',4',5'-hexachlorobiphenyl co-treated with PCB 180] results in increased expression of H2-EB2 mRNA (PMID 25510870)
- [2,4,4'-trichlorobiphenyl co-treated with the compound co-treated with 2,4,5,2',5'-pentachlorobiphenyl co-treated with 2,2',3',4,4',5-hexachlorobiphenyl co-treated with 2,4,5,2',4',5'-hexachlorobiphenyl co-treated with PCB 180] results in increased expression of H2-M5 mRNA (PMID 25510870)
- [2,4,4'-trichlorobiphenyl co-treated with the compound co-treated with 2,4,5,2',5'-pentachlorobiphenyl co-treated with 2,2',3',4,4',5-hexachlorobiphenyl co-treated with 2,4,5,2',4',5'-hexachlorobiphenyl co-treated with PCB 180] results in decreased expression of H2-OB mRNA (PMID 25510870)
- [2,4,4'-trichlorobiphenyl co-treated with the compound co-treated with 2,4,5,2',5'-pentachlorobiphenyl co-treated with 2,2',3',4,4',5-hexachlorobiphenyl co-treated with 2,4,5,2',4',5'-hexachlorobiphenyl co-treated with PCB 180] results in decreased expression of H2-Q10 mRNA (PMID 25510870)
- [2,4,4'-trichlorobiphenyl co-treated with the compound co-treated with 2,4,5,2',5'-pentachlorobiphenyl co-treated with 2,2',3',4,4',5-hexachlorobiphenyl co-treated with 2,4,5,2',4',5'-hexachlorobiphenyl co-treated with PCB 180] results in increased expression of H3C1 mRNA (PMID 25510870)
- [2,4,4'-trichlorobiphenyl co-treated with the compound co-treated with 2,4,5,2',5'-pentachlorobiphenyl co-treated with 2,2',3',4,4',5-hexachlorobiphenyl co-treated with 2,4,5,2',4',5'-hexachlorobiphenyl co-treated with PCB 180] results in decreased expression of H4C9 mRNA (PMID 25510870)
- [2,4,4'-trichlorobiphenyl co-treated with the compound co-treated with 2,4,5,2',5'-pentachlorobiphenyl co-treated with 2,2',3',4,4',5-hexachlorobiphenyl co-treated with 2,4,5,2',4',5'-hexachlorobiphenyl co-treated with PCB 180] results in increased expression of HAS2 mRNA (PMID 25510870)
- [2,4,4'-trichlorobiphenyl co-treated with the compound co-treated with 2,4,5,2',5'-pentachlorobiphenyl co-treated with 2,2',3',4,4',5-hexachlorobiphenyl co-treated with 2,4,5,2',4',5'-hexachlorobiphenyl co-treated with PCB 180] results in increased expression of HASPIN mRNA (PMID 25510870)
- [2,4,4'-trichlorobiphenyl co-treated with the compound co-treated with 2,4,5,2',5'-pentachlorobiphenyl co-treated with 2,2',3',4,4',5-hexachlorobiphenyl co-treated with 2,4,5,2',4',5'-hexachlorobiphenyl co-treated with PCB 180] results in increased expression of HCFC1 mRNA (PMID 25510870)
- [2,4,4'-trichlorobiphenyl co-treated with the compound co-treated with 2,4,5,2',5'-pentachlorobiphenyl co-treated with 2,2',3',4,4',5-hexachlorobiphenyl co-treated with 2,4,5,2',4',5'-hexachlorobiphenyl co-treated with PCB 180] results in increased expression of HCN3 mRNA (PMID 25510870)
- [2,4,4'-trichlorobiphenyl co-treated with the compound co-treated with 2,4,5,2',5'-pentachlorobiphenyl co-treated with 2,2',3',4,4',5-hexachlorobiphenyl co-treated with 2,4,5,2',4',5'-hexachlorobiphenyl co-treated with PCB 180] results in decreased expression of HCRTR1 mRNA (PMID 25510870)
- [2,4,4'-trichlorobiphenyl co-treated with the compound co-treated with 2,4,5,2',5'-pentachlorobiphenyl co-treated with 2,2',3',4,4',5-hexachlorobiphenyl co-treated with 2,4,5,2',4',5'-hexachlorobiphenyl co-treated with PCB 180] results in decreased expression of HDHD2 mRNA (PMID 25510870)
- [2,4,4'-trichlorobiphenyl co-treated with the compound co-treated with 2,4,5,2',5'-pentachlorobiphenyl co-treated with 2,2',3',4,4',5-hexachlorobiphenyl co-treated with 2,4,5,2',4',5'-hexachlorobiphenyl co-treated with PCB 180] results in decreased expression of HDHD3 mRNA (PMID 25510870)
- [2,4,4'-trichlorobiphenyl co-treated with the compound co-treated with 2,4,5,2',5'-pentachlorobiphenyl co-treated with 2,2',3',4,4',5-hexachlorobiphenyl co-treated with 2,4,5,2',4',5'-hexachlorobiphenyl co-treated with PCB 180] results in increased expression of HELZ2 mRNA (PMID 25510870)
- [2,4,4'-trichlorobiphenyl co-treated with the compound co-treated with 2,4,5,2',5'-pentachlorobiphenyl co-treated with 2,2',3',4,4',5-hexachlorobiphenyl co-treated with 2,4,5,2',4',5'-hexachlorobiphenyl co-treated with PCB 180] results in decreased expression of HES3 mRNA (PMID 25510870)
- [2,4,4'-trichlorobiphenyl co-treated with the compound co-treated with 2,4,5,2',5'-pentachlorobiphenyl co-treated with 2,2',3',4,4',5-hexachlorobiphenyl co-treated with 2,4,5,2',4',5'-hexachlorobiphenyl co-treated with PCB 180] results in decreased expression of HINT2 mRNA (PMID 25510870)
- [2,4,4'-trichlorobiphenyl co-treated with the compound co-treated with 2,4,5,2',5'-pentachlorobiphenyl co-treated with 2,2',3',4,4',5-hexachlorobiphenyl co-treated with 2,4,5,2',4',5'-hexachlorobiphenyl co-treated with PCB 180] results in increased expression of HIRIP3 mRNA (PMID 25510870)

Compound: 2,5,2',5'-tetrachlorobiphenyl (MeSH C009407)
